Organism: Escherichia coli K-12 MG1655
Source: RegulonDB 14.5
Location: 1636756-1637457, forward strand
Promoter sequences: the transcription start is the capital letter

Genes in order:
1. ynfO (b4533): Qin prophage; DUF3950 domain-containing protein YnfO
2. ydfO (b1549): Qin prophage; DUF1398 domain-containing protein YdfO

Transcription units:
- ynfO, ydfO. Weak evidence.

Operon: ynfO-ydfO
